Organism: Rattus norvegicus
Source: CORUM
Cell line: brain
Purification: coimmunoprecipitation
Reference: PMID 12067063

Subunits (4):
- Stx16 (syntaxin 16): Stx16 protein
- Stx6 (syntaxin 6): Syntaxin-6
- Vamp4 (vesicle-associated membrane protein 4): Vesicle-associated membrane protein 4
- Vti1b (vesicle transport through interaction with t-SNAREs 1B): Vesicle transport through interaction with t-SNAREs homolog 1B

Complex: SNARE complex (Vamp4, Stx6, Stx16, Vti1b)
SNARE (N-ethylmaleimide-sensitive factor attachment protein receptor) complexes are responsible for membrane fusion in the secretory pathway.This complex may have a role in synaptic vesicle biogenesis or recycling.
Functions: membrane budding; vesicle organization; synaptic vesicle recycling; retrograde transport, vesicle recycling within Golgi; synaptic vesicle transport; synaptic vesicle exocytosis
